Menthol (anaerobic): biotransformation pathway (enviPath, EAWAG-BBD)

Menthol is a monoterpene found in many essential oils, including spearmint and peppermint. It is widely used in commercial products such as toothpaste, mouthwashes, cigarettes, foods, and medicines ([http://www.ncbi.nlm.nih.gov/pubmed/10460066|Gelal et al., 1999]). In 1984, world production of this popular compound was estimated to be 3500 tons. Thauera terpenica strain 21Mol is able to grow on (-)-menthol, as well as on (-)-menthone, (+)-isomenthol, (+)-isopulegol, and (+)-pulegone [http://www.ncbi.nlm.nih.gov/pubmed/9841126|(Foss and Harder, 1998)]. Based on the bacterium`s apparent requirement for an oxygen functional group at the C-3 atom, [http://www.ncbi.nlm.nih.gov/pubmed/9990726|Hylemon and Harder (1998)] suggest that the menthol degradation pathway resembles the anaerobic oxidation and cleavage of cyclohexanol described by [http://www.ncbi.nlm.nih.gov/pubmed/2505723|Dangel et al. (1989)]. In this proposed pathway, menthol and the related substrates listed above are first converted to menth-2-enone, which is then oxidized to mentha-1,2-dione. This compound may then be attacked by HSCoA to produce 3,7-dimethyl-5-oxo-octyl-CoA, which in turn may be degraded on Seubert`s pathway ([http://www.ncbi.nlm.nih.gov/pubmed/9990726|Hylemon and Harder, 1998]).